# Anoctamin-3 (gene ANO3, UniProt Q9BYT9, HMDBP07441, locus 11p14.2); also called Transmembrane protein 16C

Organism: Homo sapiens
Location: Membrane; Multi-pass membrane protein (Potential)
General function: Involved in chloride channel activity
Specific function: May act as a calcium-activated chloride channel
Domains: DUF590 (PF04547)

## Associated metabolites
Calcium; Chloride ion

## References
PMID 16554811, PMID 18724360